Organism: Silicibacter pomeroyi DSS-3
Source: RegPrecise 3
Regulator type: Transcription factor
Regulation mode: repressor
Size: 1 genes in 1 operons
Method: comparative genomics reconstruction; positions are relative to the first gene's start codon

Regulated operons:
Operon nrdJ
  Site: CCACAAAATCTGGTAG at -209 (score 4.6)
  nrdJ (SPO2136): Ribonucleotide reductase of class II (coenzyme B12-dependent) (EC 1.17.4.1)

Regulon: NrdR regulon
Biological process: Deoxyribonucleotide biosynthesis
Effector: Deoxyribonucleotides
Regulator family: NrdR
Regulator locus tag: SPO1753
Regulog: NrdR - Rhodobacterales
